Reaction: isoprenaline + H2O2 = Acceptor + 2 H2O
Not balanced or not checked.
Compounds:
- isoprenaline (MNXM156922; chebi:64317), C11H17NO3, charge 0, SMILES CC(C)NCC(O)C1=CC=C(O)C(O)=C1
- H2O2 (MNXM732620; chebi:16240), H2O2, charge 0, SMILES [H]OO[H]
- Acceptor (MNXM8975; keggC:C00028)
- H2O (WATER; mnx:WATER), H2O, charge 0, SMILES [H]O[H]

The same reaction in each source database:
- SABIO-RK: H2O2 + D-Isoproterenol = 2 H2O + Oxidized donor
- SABIO-RK: H2O2 + Isoproterenol = 2 H2O + Oxidized donor

Names: peroxidase
EC numbers: 1.11.1.7 (peroxidase)
Source identifiers: SABIO-RK 7653, SABIO-RK 7659
MetaNetX MNXR133407
